Organism: Homo sapiens

Regulation collected from pathway and interaction resources:
1. E2F4 (Transcription factor E2F4) regulates transcription of [this gene product] [HTRIdb; PMID 17531812]

Intercellular roles and location: intracellular

Target: KRTAP3-1
Identifier: Q9BYR8
Protein name: Keratin-associated protein 3-1